ICAM3
Type: protein
Organism: Homo sapiens
Identifier: P32942
Protein name: Intercellular adhesion molecule 3

Curated causal relations that act on it:
1. PRKCQ (Protein kinase C theta type) up-regulates the activity of ICAM3 by phosphorylation at Ser518 (REHQRSGsYHVREES).
  Evidence (PMID 9268366; Homo sapiens, JURKAT cell): Ser489 was a phosphorylation site in vitro for recombinant protein kinase Ctheta. Finally, treatment of Jurkat cells with chelerythrine chloride, a protein kinase C inhibitor, prevented ICAM-3-triggered spreading.